D-ribose degradation in Caldanaerobacter subterraneus subsp. tengcongensis (strain DSM 15242 / JCM 11007 / NBRC 100824 / MB4) (Thermoanaerobacter tengcongensis)

Class: Carbohydrate metabolism

Sub-pathway: D-ribose 5-phosphate from beta-D-ribopyranose
Step 1 of 2: D-ribose pyranase, gene rbsD (TTE0203), UniProt Q8RD44, EC 5.4.99.62
  beta-D-ribopyranose = beta-D-ribofuranose [RHEA:25432]
  Location: Cytoplasm
  Evidence for the pathway: by sequence model
